MIR34A (microRNA 34a)
Signalling relations curated in SPIKE. Organism: Homo sapiens.

- Member of: miR-34 (family)
- Upstream: TP53 activates (+) MIR34A by transcription regulation [He 2007, PMID 17554337]
- Downstream: MIR34A inhibits (-) NOTCH1. Luciferase activity assay [Lewis 2003, PMID 14697198] [Pang 2010, PMID 20351093] [Li 2009, PMID 19773441]
- Downstream: MIR34A inhibits (-) DLL1. activity assay [Lewis 2003, PMID 14697198]
- Downstream: MIR34A inhibits (-) AXIN2. Luciferase activity assay [Lee 2009, PMID 19336450]
- Downstream: MIR34A inhibits (-) SIRT1 [Yamakuchi 2008, PMID 18755897]
- Downstream: MIR34A inhibits (-) WNT1. Luciferase activity assay [Hashimi 2009, PMID 19398721]
- Downstream: MIR34A inhibits (-) MAP2K1. Luciferase activity assay [Ichimura 2010, PMID 20299489]
- Downstream: MIR34A inhibits (-) MYC. Luciferase activity assay [Cannell 2010, PMID 20212154]
- Downstream: MIR34A inhibits (-) BCL2. Western blot [Bommer 2007, PMID 17656095]
- Downstream: MIR34A inhibits (-) MYB. Luciferase activity assay [Navarro 2009, PMID 19584398]
- Downstream: MIR34A inhibits (-) NOTCH2. Luciferase activity assay [Li 2009, PMID 19773441]
- Downstream: MIR34A inhibits (-) VEGFA. ELISA [Ye 2008, PMID 18320040]
- Downstream: MIR34A inhibits (-) E2F1 by mrna stability [Sylvestre 2007, PMID 17135249] [Wan 2011, PMID 21741842]
- Downstream: MIR34A inhibits (-) CDKN1A by mrna stability [Braun 2008, PMID 19074875] [Wan 2011, PMID 21741842]
- Downstream: MIR34A inhibits (-) JAG1. Luciferase activity assay [Pang 2010, PMID 20351093]
- Downstream: MIR34A inhibits (-) MET. Luciferase activity assay [Li 2009, PMID 19773441]
- Downstream: MIR34A inhibits (-) MYCN [Wei 2008, PMID 18504438]
- Downstream: MIR34A inhibits (-) E2F3 [Welch 2007, PMID 17297439]